Relations of Homo sapiens AQP5-AS1 in Comparative Toxicogenomics Database, through Pathway Commons

AQP5-AS1 is affected by 17beta-estradiol [PMID 31614463].